L 694247
Cavia porcellus, Comparative Toxicogenomics Database, MeSH C085632

L 694247 binds to protein:
- HTR1B (PMID 11888550)
